Pathway figure: Glutathione-Mediated Conjugation of Anticancer Drugs: An Overview of Reaction Mechanisms and Biological Significance for Drug Detoxification and Bioactivation
Paper: Glutathione-Mediated Conjugation of Anticancer Drugs: An Overview of Reaction Mechanisms and Biological Significance for Drug Detoxification and Bioactivation. Agnieszka Potęga. Molecules. 2022 Aug;27(16):5252. PMC9412641, F11

Caption: The proposed GSH-mediated metabolic pathway of C-2028, the representing anticancer unsymmetrical bisacridine derivative []. Predicted bioactive sites of GSH conjugation for anticancer agent were obtained by XenoSite Reactivity Predictor available at https://swami.wustl.edu/xenosite/p/reactivity (accessed on 18 May 2022).
